A drug

Properties:
* Formula: C10H11ClO3
* Exact mass: 214.0397
* Mol weight: 214.64

Efficacy:
* Antihyperlipidemic, Triglyceride synthesis inhibitor

Class:
* Hypolipidemic agent
* DG01946  Hypolipidemic agent
* DG01733  PPAR alpha agonist
* DG01547  Fibrate

Name of this drug: Clofibric acid (INN)
KEGG drug D07723

Classification:
* Drug groups > Hypolipidemic agent > DG01946  Hypolipidemic agent > DG01733  PPAR alpha agonist > DG01547  Fibrate

Comment:
* Clofibrate derivative
* Same as: C13700

Cross-references:
* CAS: 882-09-7
* PubChem: 51092019
* PDB-CCD: E0O[PDBj]
* LigandBox: D07723
* NIKKAJI: J7.154D
